Organism: Homo sapiens
Source: CollecTRI2 (part 1 of 2)
Regulator class: DNA-binding transcription factor
Content: signed links from curated resources and from text mining of abstracts (ExTRI2); counts in brackets are statements of an increase or a decrease

Activated targets (296):
- MYC: ExTRI2, SIGNOR (7 up, 7 down); PMID 29958106, 37213235, 23874874, 23741012, 28790107, 34551306, 34088716, 35114276 and 2 more
- CSF1: ExTRI2, TRRUST; PMID 9632776, 7969146
- HES4: ExTRI2; PMID 37213235
- MTSS1: ExTRI2 (2 up, 0 down); PMID 25996952
- IL13 (interleukin 13): ExTRI2; PMID 33188077
- HES5: ExTRI2; PMID 17058450
- IGF2: ExTRI2 (2 up, 0 down); PMID 37416873, 36993295
- JUN: ExTRI2, TRRUST (7 up, 0 down); PMID 20959602, 12944913, 10208431
- LCP1: ExTRI2 (2 up, 0 down); PMID 28499703
- ABCG2: ExTRI2; PMID 34659526
- KLF4: ExTRI2, TRRUST (3 up, 1 down); PMID 19328795, 30792202
- CR1: ExTRI2, NTNU Curated (9 up, 1 down); PMID 12220513, 10533284, 10597047
- CD109: ExTRI2; PMID 22753902
- DDIT3: ExTRI2; PMID 32573733
- ALOX5: ExTRI2 (3 up, 0 down); PMID 24130502
- RGCC: ExTRI2, GEREDB (3 up, 0 down); PMID 18308847, 16675540
- SIX1: ExTRI2; PMID 32572167
- VWF: ExTRI2 (2 up, 0 down); PMID 29632235
- CD69: ExTRI2, GEREDB (5 up, 1 down); PMID 19689732, 31466317, 25801305, 31792411
- BCL6: ExTRI2; PMID 29408281
- BLK: ExTRI2, NTNU Curated, Pavlidis2021 (7 up, 1 down); PMID 14970218, 10455134, 22748822
- BATF: ExTRI2; PMID 28765611
- NTRK1: ExTRI2 (4 up, 1 down); PMID 15731354, 37028765, 21906677, 24316076
- ITGA2: ExTRI2 (2 up, 0 down); PMID 30545930, 37028765
- CALR: ExTRI2; PMID 15326310
- MMP2: ExTRI2 (2 up, 0 down); PMID 25896884, 28012022, 35591830
- ITGA2B: ExTRI2, TRRUST, SIGNOR (5 up, 2 down); PMID 12576332, 17725493, 18316480, 17150917, 15556282, 36661340, 22554697, 31838946 and 1 more
- SOX6: ExTRI2, GEREDB (3 up, 0 down); PMID 20181744
- ETS1: ExTRI2 (3 up, 0 down); PMID 12971829, 24646888
- LILRB2: ExTRI2; PMID 14662864
- CDH2: ExTRI2 (2 up, 0 down); PMID 32866710, 31655611
- DLK1: ExTRI2; PMID 22801971
- WBP1L: ExTRI2; PMID 16709928
- ABO: ExTRI2 (4 up, 0 down); PMID 31840280, 23992526, 29978484, 36654980, 25523606
- IGLL5: Pavlidis2021; PMID 20385820
- BTG1: ExTRI2; PMID 29408281
- HLA-DMA: ExTRI2 (2 up, 0 down); PMID 16191436
- DUX4: ExTRI2; PMID 17911620
- ACTA2: ExTRI2; PMID 37070207
- LIFR: ExTRI2, Pavlidis2021 (6 up, 0 down); PMID 26060100
- ACHE: ExTRI2; PMID 12466963
- MYL9: ExTRI2, TRRUST, NTNU Curated, Pavlidis2021 (4 up, 0 down); PMID 20876458, 22898599, 27566955, 31838946
- COL4A1 (collagen type IV alpha 1 chain): ExTRI2; PMID 32746865
- COL9A1 (collagen type IX alpha 1 chain): ExTRI2; PMID 28643469
- VAV1: ExTRI2; PMID 11750135
- IL17A: ExTRI2, CytReg (3 up, 1 down); PMID 21151104, 22665476, 25605286, 26350416, 33633027, 29312493, 18849990, 27726139
- CYP11A1: ExTRI2 (3 up, 0 down); PMID 16675540, 32365901, 29626608
- ART1: Pavlidis2021; PMID 11396961
- TRAJ60: ExTRI2 (3 up, 0 down); PMID 28231333, 25286944, 9106660, 25083921, 7774816, 7651541, 9119228
- ITGAX (integrin subunit alpha X): ExTRI2, TFactS, DoRothEA_A (3 up, 1 down); PMID 12935984, 35998504
- AHR: ExTRI2; PMID 17560011
- GJA1: ExTRI2 (6 up, 0 down); PMID 17367753, 26735887, 37416873, 36993295, 16741927
- SMAD1: ExTRI2; PMID 33933467
- TCF7: ExTRI2; PMID 30391794
- MIR27A: ExTRI2, TRRUST, Pavlidis2021 (5 up, 1 down); PMID 23752185, 26700765, 19114653
- BCR: ExTRI2; PMID 34902205
- IL2: ExTRI2, TRRUST, IntAct, CytReg, GEREDB, Pavlidis2021, DoRothEA_A (12 up, 2 down); PMID 17466384, 17377532, 22253733, 21292764
- WNT5A (Wnt family member 5A): ExTRI2; PMID 22040971
- MIR142: ExTRI2; PMID 23509362
- TNFRSF18 (TNF receptor superfamily member 18): Pavlidis2021; PMID 17377532
- PF4V1: CytReg, Pavlidis2021; PMID 21129147
- MUC16 (mucin 16, cell surface associated): ExTRI2; PMID 32111227
- IL10: ExTRI2; PMID 33208381, 23560633
- HOXB4: ExTRI2; PMID 35211403
- MGP (matrix Gla protein): ExTRI2; PMID 31754093
- CD2: Pavlidis2021; PMID 20385820
- HAPLN1: ExTRI2, TFactS (4 up, 0 down); PMID 20339004, 16675540, 25587024
- CSF2RB: ExTRI2 (2 up, 0 down); PMID 32197643
- RBPMS: ExTRI2; PMID 22753902
- GFI1: ExTRI2, NTNU Curated (2 up, 0 down); PMID 20516218, 22668850, 24014243
- CXCL10: ExTRI2; PMID 35220890
- IGF2BP1: ExTRI2; PMID 21414819
- SOS1: ExTRI2 (3 up, 0 down); PMID 29686309
- ABCC1: ExTRI2 (3 up, 0 down); PMID 34895074
- TLE5: ExTRI2 (3 up, 0 down); PMID 21245488, 28650479
- TCF3 (transcription factor 3): ExTRI2; PMID 22665574
- LTB4R: ExTRI2, GEREDB (5 up, 0 down); PMID 20395453
- WNT10B: ExTRI2; PMID 30391794
- USP42: ExTRI2; PMID 25298786
- SMAD6: ExTRI2, Pavlidis2021 (3 up, 0 down); PMID 21576367
- CDKN2D: ExTRI2; PMID 18276842
- FMN2: ExTRI2; PMID 21135260
- FOXO4: ExTRI2; PMID 30569130
- RAG1: ExTRI2; PMID 34535762, 30545902, 27431763
- CD44 (CD44 molecule (IN blood group)): ExTRI2 (2 up, 0 down); PMID 17657222, 19124003
- NFE2: ExTRI2, Pavlidis2021 (5 up, 0 down); PMID 20339092, 23717578, 24606315
- ACTA1: ExTRI2; PMID 35048404
- RET: ExTRI2; PMID 22253804, 21906677, 20187849
- PLCG1: ExTRI2; PMID 28978037
- MIRLET7I: ExTRI2 (3 up, 0 down); PMID 33239422
- NKX3-2: ExTRI2; PMID 31113964
- ERAP1: ExTRI2, NTNU Curated (2 up, 0 down); PMID 15019837
- PLK2: ExTRI2; PMID 18832181
- DTX1: ExTRI2; PMID 37213235
- PRRT2: ExTRI2 (2 up, 0 down); PMID 21252065
- STAT3: ExTRI2 (4 up, 2 down); PMID 23150456, 34853810, 37903788, 35435591, 34931296
- STAR (steroidogenic acute regulatory protein): ExTRI2 (2 up, 0 down); PMID 29626608, 32365901
- PPARGC1A: ExTRI2; PMID 29523786
- CCK: ExTRI2; PMID 21085653
- KLK3: ExTRI2, HTRI, TRRUST, DoRothEA_A (2 up, 0 down); PMID 16237704
- PAX6: ExTRI2; PMID 33462242
- CD40: ExTRI2; PMID 11841426
- PTGS2 (prostaglandin-endoperoxide synthase 2): ExTRI2, NTNU Curated (8 up, 0 down); PMID 19342459, 25896884
- BCL3: ExTRI2; PMID 31754093
- TRIM10: ExTRI2; PMID 10207104
- FASTKD4: ExTRI2; PMID 30569130
- ADGRG1: ExTRI2 (3 up, 0 down); PMID 30214063
- USP9X: ExTRI2 (2 up, 0 down); PMID 33933467
- FSHR: ExTRI2; PMID 32365901
- CDK4: ExTRI2; PMID 10851069
- CDH1: ExTRI2 (2 up, 0 down); PMID 16116478, 28407681, 23189137, 33417085
- COL1A1: ExTRI2; PMID 35048404
- TGFB1 (transforming growth factor beta 1): ExTRI2 (4 up, 1 down); PMID 37070207, 15897867, 35048404, 33894177, 37927796
- KIT: ExTRI2, SIGNOR (20 up, 3 down); PMID 30500954, 29236325, 30637949, 31370857, 29156756, 19458628, 20697343, 19424569 and 7 more
- RBM15: ExTRI2; PMID 27118388
- ITGAE: ExTRI2 (2 up, 0 down); PMID 34295830
- CST2 (cystatin SA): ExTRI2 (3 up, 0 down); PMID 37722526
- BBC3: ExTRI2 (2 up, 0 down); PMID 32573733, 23148227
- CD48: ExTRI2; PMID 33225787
- CENPE: ExTRI2 (2 up, 0 down); PMID 34434964, 35254346
- HTR2C: Pavlidis2021; PMID 17377532
- SPP1: ExTRI2 (9 up, 2 down); PMID 14712233, 36913234, 33175152, 16195230, 35562802
- IL19: ExTRI2; PMID 16631120
- LEF1: ExTRI2 (2 up, 1 down); PMID 28765611, 30391794, 23713453
- ACE2: ExTRI2; PMID 33894177
- HOTAIRM1: ExTRI2; PMID 34262023
- CSF1R: ExTRI2, TRRUST, Pavlidis2021, DoRothEA_A (10 up, 8 down); PMID 8585955, 9209363, 16007221, 9050885, 30046005, 16007222, 20506188, 12773394 and 11 more
- EPOR: ExTRI2 (7 up, 0 down); PMID 21900195, 19010836, 29029492, 36350827, 20042721
- NR2F6: ExTRI2; PMID 9465099
- IL2RA (interleukin 2 receptor subunit alpha): ExTRI2, Pavlidis2021 (1 up, 1 down); PMID 17377532, 20385820, 21057086
- MECOM: ExTRI2, TRRUST, SIGNOR, NTNU Curated, DoRothEA_A (5 up, 1 down); PMID 22689058, 18434965
- NLRP1: ExTRI2; PMID 21976003
- PTGES: ExTRI2; PMID 25896884
- ICAM1: ExTRI2; PMID 34445195
- VIM: ExTRI2 (2 up, 0 down); PMID 28499703
- SP7: ExTRI2; PMID 24798493, 32571873
- ACAN: ExTRI2; PMID 36636224, 34891040
- KLF6: ExTRI2; PMID 24130502
- GP1BA: ExTRI2, TRRUST, SIGNOR (4 up, 0 down); PMID 17725493, 16628190, 31838946
- PAX5: ExTRI2 (2 up, 0 down); PMID 30396184, 23616623, 22665574
- POU4F1: ExTRI2 (2 up, 0 down); PMID 20460523
- S100B: ExTRI2; PMID 26473321
- COL2A1 (collagen type II alpha 1 chain): ExTRI2 (3 up, 0 down); PMID 31113964, 36636224, 34891040, 36307389
- PRKCQ: ExTRI2, TRRUST, Pavlidis2021, DoRothEA_A (3 up, 0 down); PMID 21252065, 20019798
- MPL: ExTRI2, TRRUST, GEREDB, Pavlidis2021 (5 up, 4 down); PMID 18687690, 15741216, 22613795
- RUVBL1: ExTRI2; PMID 24342949
- KDM4B: ExTRI2; PMID 34938963
- FN1: ExTRI2, TFactS; PMID 35048404
- ITGB4: ExTRI2; PMID 28926098
- FOS: ExTRI2, NTNU Curated (6 up, 0 down); PMID 15156182, 10100620, 32487998, 7739522, 24606124
- NCAM1: ExTRI2, TRRUST, GEREDB (3 up, 1 down); PMID 16892559, 17431130, 26706848, 12937148, 19458628
- MDM2: ExTRI2 (3 up, 0 down); PMID 20805992, 24240203
- TNK1 (tyrosine kinase non receptor 1): ExTRI2; PMID 19481140
- MIR210: ExTRI2; PMID 33230479
- ITGAM: ExTRI2; PMID 27085528
- FOXO3: ExTRI2; PMID 37341821
- IL17F: ExTRI2 (2 up, 0 down); PMID 33208381, 22665476, 33633027
- CKMT1A: ExTRI2; PMID 28191887
- NOTCH3: ExTRI2; PMID 37213235
- FHL2: ExTRI2, TRRUST, NTNU Curated (2 up, 0 down); PMID 18768464
- HSPA5: ExTRI2; PMID 37697370
- SOX9: ExTRI2 (3 up, 1 down); PMID 32571873, 34891040, 36636224, 20152828, 21252473
- CEBPE: ExTRI2 (5 up, 1 down); PMID 10891464, 24189977, 30569130
- ZEB2 (zinc finger E-box binding homeobox 2): ExTRI2; PMID 33327558
- MIER1: ExTRI2; PMID 32365901
- TCF12: ExTRI2; PMID 19043539
- PTGFR: ExTRI2; PMID 29330113
- ZFP36L2: ExTRI2 (2 up, 0 down); PMID 29518627
- TGFB3: ExTRI2 (2 up, 0 down); PMID 34931296, 30046048
- CCR3: ExTRI2 (2 up, 0 down); PMID 27340386, 29457550, 32172543
- CYP19A1: ExTRI2 (2 up, 0 down); PMID 32365901
- EGFR: ExTRI2; PMID 34853810
- CD79A: ExTRI2, Pavlidis2021 (3 up, 0 down); PMID 20385820, 10748032, 15361869, 30396184, 25083921
- CDKN2B: ExTRI2, NTNU Curated (3 up, 3 down); PMID 23487742, 17283131, 28432293, 35131736
- IKZF3: ExTRI2, Pavlidis2021; PMID 20385820, 23704093
- IL23R (interleukin 23 receptor): ExTRI2; PMID 31028121
- CYP1A1: ExTRI2 (3 up, 0 down); PMID 17560011
- NFATC1: ExTRI2; PMID 24606124
- SIRT1: ExTRI2 (3 up, 0 down); PMID 25687038, 27725192
- GRAP2: ExTRI2 (2 up, 0 down); PMID 12554803
- IL22: ExTRI2 (4 up, 0 down); PMID 31028121
- ITGA5 (integrin subunit alpha 5): ExTRI2; PMID 37028765
- FLT3 (fms related receptor tyrosine kinase 3): ExTRI2, GEREDB (4 up, 3 down); PMID 17485549, 37341821, 22753902, 17650443, 25338557, 14562119, 25287662
- BGLAP: ExTRI2, GEREDB (6 up, 0 down); PMID 8643513, 32571873, 9084638, 8537354, 11063594, 35562802
- FSTL1: ExTRI2 (3 up, 0 down); PMID 37655275
- CALCR: ExTRI2; PMID 24606124
- IFNG: ExTRI2, IntAct, CytReg, GEREDB, Pavlidis2021 (7 up, 2 down); PMID 17377532, 17195845, 19689732, 24530058, 33820854, 35220890, 30249397
- INSM1: ExTRI2; PMID 16803898
- A4GALT: ExTRI2; PMID 29438961
- CD200R1: ExTRI2 (4 up, 0 down); PMID 23097187
- CTLA4: Pavlidis2021; PMID 17377532
- PTPN22: ExTRI2; PMID 26449661
- RORC: ExTRI2, DoRothEA_A; PMID 21151104, 25605286
- CD34: ExTRI2, TRRUST, GOA (4 up, 0 down); PMID 21873977, 16652140, 28096094
- JAK2: ExTRI2; PMID 34299194
- IL7R: ExTRI2, Pavlidis2021 (5 up, 0 down); PMID 24374627, 37213235, 17646406, 28765611
- CTNNB1: ExTRI2 (3 up, 3 down); PMID 31119862, 26916619, 21811629, 36307389, 30391794
- ATF4: ExTRI2; PMID 32573733, 32571873
- VCAN: ExTRI2; PMID 25587024
- MMP11: ExTRI2 (2 up, 0 down); PMID 7707514, 9971797, 15542674, 8764076
- RAB1B: ExTRI2 (4 up, 0 down); PMID 29632235
- SYK: ExTRI2; PMID 31817853
- IHH: ExTRI2; PMID 32571873
- LMO2: ExTRI2; PMID 21459790
- CSF3: ExTRI2 (2 up, 0 down); PMID 37716622, 12944913
- FOXP1: ExTRI2; PMID 26350416, 26687503
- ETV3: ExTRI2; PMID 16631120
- SPRYD4: ExTRI2; PMID 33950983
- ADGRE1: ExTRI2; PMID 35998504
- PIK3CD: ExTRI2, TRRUST, DoRothEA_A (2 up, 0 down); PMID 19638627, 29759484
- EDNRA: ExTRI2; PMID 36747878
- HSD3B1: ExTRI2; PMID 29626608
- BMP7: ExTRI2; PMID 33476325
- CSF2: ExTRI2, TRRUST, CytReg (11 up, 3 down); PMID 20439113, 20506188, 12475968, 15123671, 20483917, 7605990, 8545124, 8876234 and 1 more
- LILRA2: ExTRI2; PMID 14662864
- BAALC: ExTRI2, TRRUST, SIGNOR (6 up, 0 down); PMID 22493267, 24736457, 16652140, 22753902
- CTSK: ExTRI2, NTNU Curated (3 up, 0 down); PMID 21723253, 24606124
- MAF: ExTRI2; PMID 28765611
- TH: ExTRI2; PMID 23325226
- RUNX2: ExTRI2 (6 up, 3 down); PMID 32571873, 16059634, 38045385, 33476325, 16195230, 15355562, 34891040
- IER3: ExTRI2, NTNU Curated; PMID 16368886
- C16orf54: ExTRI2, Pavlidis2021 (2 up, 0 down); PMID 21498670
- FTO: ExTRI2; PMID 32670741
- SH3GL1 (SH3 domain containing GRB2 like 1, endophilin A2): ExTRI2; PMID 16990610
- MMP1: ExTRI2; PMID 28012022
- LILRB1: ExTRI2; PMID 14662864
- NRAS: ExTRI2; PMID 29733873
- PCTP: ExTRI2 (2 up, 0 down); PMID 28676520
- ADARB1: ExTRI2; PMID 36796022
- CSF3R: ExTRI2 (7 up, 3 down); PMID 10891464, 15223604, 32544910, 16791271, 18687517, 12944913
- BCL2L1: ExTRI2; PMID 21900195
- BAX: ExTRI2 (3 up, 0 down); PMID 34698360, 23148227, 34963222
- ALOX12 (arachidonate 12-lipoxygenase, 12S type): ExTRI2, TRRUST, Pavlidis2021 (2 up, 0 down); PMID 20181616
- TBX21: ExTRI2; PMID 35220890
- HHEX: ExTRI2, SIGNOR (3 up, 0 down); PMID 28213513
- CD160: ExTRI2, GEREDB; PMID 19626042
- LGALS3: ExTRI2, TRRUST, TFactS, NTNU Curated, DoRothEA_A (11 up, 0 down); PMID 19020999, 27617577, 31037912, 24007691, 12604608
- IL34: ExTRI2; PMID 30046005
- MPO (myeloperoxidase): ExTRI2, TRRUST (2 up, 1 down); PMID 11023523, 9783807, 11986950, 15475366, 18687517
- IGLL1: Pavlidis2021; PMID 20385820
- HDAC2: ExTRI2; PMID 32292495
- TP53: ExTRI2 (7 up, 1 down); PMID 34190420, 23148227, 20805992, 29192243, 26165925, 31964915
- PRL: ExTRI2 (2 up, 0 down); PMID 25896884
- PCNA: ExTRI2; PMID 30499136
- UCP1 (uncoupling protein 1): ExTRI2; PMID 29523786
- SETDB2: ExTRI2 (2 up, 0 down); PMID 32099474
- NRCAM: ExTRI2; PMID 35220890
- MMP19: ExTRI2; PMID 28012022
- TRDC: ExTRI2; PMID 30877169, 36059467
- TRPV1: ExTRI2, NTNU Curated (4 up, 0 down); PMID 23018770, 22216140, 34440820
- KRT1: ExTRI2 (2 up, 3 down); PMID 36077435, 22673192, 33865911
- CD80: ExTRI2; PMID 35998504
- UBASH3B: ExTRI2; PMID 26449661
- FOXP3: ExTRI2, NTNU Curated (9 up, 0 down); PMID 19917773, 19800266, 32386260, 24741640, 22984619, 23560633, 32817592, 22613483 and 1 more
- CD86: ExTRI2; PMID 35998504
- TPM3: ExTRI2; PMID 22740512
- KRAS: ExTRI2; PMID 24480914
- ACP5: ExTRI2; PMID 31650885
- ALPP: ExTRI2; PMID 34018359
- CD6: ExTRI2, TRRUST; PMID 19446338
- IL1B: ExTRI2; PMID 27573239
- SMAD3: ExTRI2, DoRothEA_A; PMID 19287094
- BIRC5: ExTRI2, NTNU Curated (5 up, 2 down); PMID 18687517, 32197643, 36085167, 17095626
- IFNA1: ExTRI2; PMID 31990997
- CELA2A: Pavlidis2021 (4 up, 0 down); PMID 16247445
- NR4A3: ExTRI2; PMID 21725049
- MIR130A: ExTRI2 (2 up, 0 down); PMID 29493383
- MYB: ExTRI2 (2 up, 1 down); PMID 28790107, 34551306, 22897851
- RASGRP1: ExTRI2; PMID 33065764
- FAS: ExTRI2; PMID 16598301
- HSD17B4: ExTRI2; PMID 32365901
- BAK1: ExTRI2; PMID 16598301
- CCND3: ExTRI2 (2 up, 0 down); PMID 14747476
- PMAIP1: ExTRI2 (2 up, 1 down); PMID 35197278, 32573733, 23148227
- S1PR3: ExTRI2; PMID 37591940
- TREML1: ExTRI2; PMID 30545930
- SLC17A8 (solute carrier family 17 member 8): ExTRI2; PMID 23325226, 25834056
- IL6: ExTRI2 (2 up, 0 down); PMID 35740337, 27573239
- NFKBIA: ExTRI2 (2 up, 0 down); PMID 32197643
- DNMT3A: ExTRI2 (3 up, 0 down); PMID 25727291, 33958724, 33201243
- CXCL8: ExTRI2; PMID 32071087
- VPREB1 (V-set pre-B cell surrogate light chain 1): Pavlidis2021; PMID 20385820
- OSCAR: ExTRI2; PMID 24606124
- CCND1: ExTRI2 (6 up, 0 down); PMID 33507136, 36973850, 32571873, 35591830, 33201243
- MIR455: ExTRI2; PMID 33230479
- SOX5: ExTRI2, GEREDB (3 up, 0 down); PMID 20181744
- IGF1R: ExTRI2 (3 up, 0 down); PMID 29733873, 32142859
- RASIP1: ExTRI2; PMID 30349386
- IL3RA (interleukin 3 receptor subunit alpha): ExTRI2; PMID 19454491
- TERT: ExTRI2 (4 up, 0 down); PMID 36820913, 20686504
- CD209: ExTRI2 (2 up, 0 down); PMID 31540687
- VCAM1 (vascular cell adhesion molecule 1): ExTRI2; PMID 31635436, 34445195
- PPP1R15A: ExTRI2; PMID 32573733
- MYH9: ExTRI2, Pavlidis2021; PMID 22898599
- MMP9: ExTRI2 (4 up, 1 down); PMID 29330113, 30499136, 28012022, 37530929, 24606124
- CCNE2: ExTRI2; PMID 30569130

Repressed targets (199):
- ABCB1: ExTRI2, NTNU Curated (2 up, 7 down); PMID 15235109, 17590361
- ADAMTS5: ExTRI2 (1 up, 1 down); PMID 34891040, 36307389
- AIF1: ExTRI2 (1 up, 1 down); PMID 36604945
- AKT1: ExTRI2 (1 up, 1 down); PMID 19628279, 32239427, 35682627
- ANKRD26: ExTRI2, SIGNOR (0 up, 5 down); PMID 24430186, 35751752, 32944898
- ANXA1: ExTRI2, NTNU Curated; PMID 17464329
- ARG1: ExTRI2; PMID 37530929
- ARHGAP18: ExTRI2; PMID 34262023
- ASNS: ExTRI2 (3 up, 2 down); PMID 14724653, 24394348, 17380207
- ATF3: ExTRI2; PMID 34810221
- ATP2A3: ExTRI2; PMID 29030345
- AXIN1: ExTRI2 (1 up, 3 down); PMID 28055379, 26916619
- AZU1 (azurocidin 1): ExTRI2; PMID 16652140
- BASP1: ExTRI2; PMID 29674693
- BCL11B: ExTRI2; PMID 28765611
- BCL2 (BCL2 apoptosis regulator): ExTRI2 (9 up, 9 down); PMID 23673926, 24370018, 32579960, 8943060, 11463839, 10435586, 10208431, 34088716 and 4 more
- BCL2L11: ExTRI2 (4 up, 1 down); PMID 19494111, 16177090
- BIRC3: ExTRI2; PMID 30569130
- BLNK: ExTRI2 (1 up, 1 down); PMID 22689681, 22753902
- BLOC1S6: ExTRI2 (3 up, 1 down); PMID 28075530
- BMI1: ExTRI2 (1 up, 2 down); PMID 17823240, 23471304
- BMPR1A: ExTRI2 (1 up, 1 down); PMID 33476325
- BPI (bactericidal permeability increasing protein): ExTRI2, TRRUST (1 up, 1 down); PMID 14623259, 22261333, 16652140
- C11orf21: ExTRI2 (3 up, 4 down); PMID 37082605
- CALCA: ExTRI2 (1 up, 4 down); PMID 26892431, 16446142, 21906677, 25762373
- CASP9: ExTRI2; PMID 34088716
- CAT: ExTRI2; PMID 8545124
- CAV1 (caveolin 1): ExTRI2 (0 up, 2 down); PMID 37961544
- CBFA2T2: ExTRI2, NTNU Curated (0 up, 2 down); PMID 22443175
- CBFA2T3: ExTRI2 (1 up, 1 down); PMID 22443175, 33743795
- CBFB: ExTRI2 (0 up, 2 down); PMID 30569130, 29192243
- CBX2: GEREDB; PMID 17823240
- CCL2: ExTRI2 (0 up, 2 down); PMID 36647589, 31635436
- CCL3: ExTRI2, TRRUST, SIGNOR, CytReg (7 up, 2 down); PMID 12771199, 20506188, 22253733, 12560229
- CCND2: ExTRI2, TRRUST (2 up, 3 down); PMID 19379567, 30300583, 34810221, 33217477
- CD14: ExTRI2 (0 up, 2 down); PMID 37536952, 36747636

Regulator: RUNX1 (RUNX family transcription factor 1)
